TGIF1: pathway-derived functional interactions
Reactome functional interaction network. Organism: Homo sapiens.

TGIF1 inhibits (-) and is acted on by [activation, inhibition, same complex, shared input] SMAD2, SMAD4.
TGIF1 inhibits (-) and is acted on by [activation, inhibition] AR, CITED1, CREBBP, EP300, WWTR1.
TGIF1 is acted on by [activation, same complex, shared input] SMAD3.
TGIF1 is acted on by [expression control, same complex] SIN3A.
TGIF1 is acted on by [expression control] FOXA1, FOXA2, GATA1, TCF7L2, ZNF263.
TGIF1 is functionally linked, without direction, to [same complex, shared input] HDAC1.
TGIF1 is functionally linked, without direction, to [same complex] CTBP1, HDAC2, RBBP4, RBBP7, SAP18, SAP30, SIN3B.